Reaction: ADP + (Z)-Phosphoenol-2-ketobutyrate <-> ATP + 2-Oxobutyrate (SABIO-RK)

Oryctolagus cuniculus: pyruvate kinase (EC 2.7.1.40), PKM (P11974). Source: Stereospecificity of (E)- and (Z)-phosphoenol-alpha-ketobutyrate with chicken liver phosphoenolpyruvate carboxykinase and related phosphoenolpyruvate-utilizing enzymes (PMID 6277364).
  ADP + (Z)-Phosphoenol-2-ketobutyrate => 2-Oxobutyrate + ATP; tissue muscle; activated by Mn2+; pH 7.4, 25 °C; concentration(Mn2+) 0.004 M, Vmax 5.833e-07 katal g^-1, Km((Z)-Phosphoenol-2-ketobutyrate) 4.6e-06 M, concentration(ADP) 0.001 M, Vmax/Km((Z)-Phosphoenol-2-ketobutyrate) 126.7 s^-1 g^-1
  ADP + (Z)-Phosphoenol-2-ketobutyrate => ATP + 2-Oxobutyrate; tissue muscle; activated by Mg2+; pH 7.4, 25 °C; concentration(ADP) 0.001 M, Vmax 6.667e-07 katal g^-1, Km((Z)-Phosphoenol-2-ketobutyrate) 5.3e-06 M, concentration(Mg2+) 0.004 M, Vmax/Km((Z)-Phosphoenol-2-ketobutyrate) 126.7 s^-1 g^-1
  (Z)-Phosphoenol-2-ketobutyrate + ADP => ATP + 2-Oxobutyrate; tissue muscle; activated by Mn2+; concentration(Mn2+) 4e-05 M, Kd((Z)-Phosphoenol-2-ketobutyrate) 7e-05 M, concentration(Enzyme) 0.000109 M, concentration(ADP) 0.001 M